# Dihydroxyacetone phosphate acyltransferase (GNPAT, UniProt O15228)

Organism: Homo sapiens
EC: 2.3.1.42

## Reactions catalysed
Acetyl-CoA + Dihydroxyacetone phosphate => Coenzyme A + Dihydroxyacetone Phosphate Acyl Ester